# ArsR regulon

Organism: Cyanothece sp. ATCC 51142
Source: RegPrecise 3
Regulator type: Transcription factor
Regulation mode: repressor
Size: 4 genes in 2 operons
Method: comparative genomics reconstruction; positions are relative to the first gene's start codon

Regulated operons:
- arsR. Site: ATTATGATTAATTGAT at -99 (score 4.1). Genes: arsR (cce_3556): Arsenic stress response regulator, ArsR family.
- arsB-arsH-arsC. Sites: ATCAAATTAATTTGAT at -40 (score 5.5); ATCAAGTTTTTTTGAT at -11 (score 6). Genes: arsB (cce_3000): Arsenite transporter; arsH (cce_2999): Arsenic resistance protein ArsH; arsC (cce_2998): Arsenate reductase (EC 1.20.4.1).

Biological process: Arsenic resistance
Effector: Arsenite
Regulator family: ArsR
Regulator locus tag: cce_3556
Regulog: ArsR - Cyanobacteria
